Ceramide phosphoethanolamine

SwissLipids class SLM:000399706.
Abbreviation: PE-Cer
Parent class: Ceramides and derivatives; Phosphosphingolipids
Formula: C6H13N2O6PR2
SMILES: [NH3+]CCOP([O-])(=O)OC[C@H](NC([*])=O)[C@H](O)[*]
ChEBI: CHEBI:73202
Subclasses: Ceramide phosphoethanolamine (d18:1(4E)); Ceramide phosphoethanolamine (d14:0); Ceramide phosphoethanolamine (t20:0); Ceramide phosphoethanolamine (d20:0); Ceramide phosphoethanolamine (d16:1(4E)); Ceramide phosphoethanolamine (d16:0); Ceramide phosphoethanolamine (d14:1(4E)); Ceramide phosphoethanolamine (t18:0); Ceramide phosphoethanolamine (d18:0)
Lipid structures in the class: 784